Model of tissue homeostasis maintenance after an ER stress
The PERK pathway independently triggers apoptosis and a Rac1/Slpr/JNK/Dilp8 signaling favoring tissue homeostasis in a chronic ER stress Drosophila model. Y Demay, et al. Cell Death Dis. 2014 Oct;5(10):e1452. PMC4649510, F7

Model of tissue homeostasis maintenance after an ER stress. Chronic ER stress activates the PERK pathway, which results in ATF4 expression. ATF4 has two antagonistic functions. On one hand, ATF4 induces a caspase-dependent apoptosis by repressing diap1 expression. On the other hand, it favors tissue homeostasis through the induction of dilp8 expression by Rac1/Slpr/JNK pathway activation. The role of Msn in the control of the observed developmental delay remains to be elucidated. It could either negatively regulate the JNK pathway or have a JNK pathway-independent mechanism of action

Candidate Homo sapiens genes, from OCR of the figure and alias matching: XBP1, ATF4, RAC1, MSN
